Alpha-Synuclein and the Endolysosomal System in Parkinson’s Disease: Guilty by Association
Alpha-Synuclein and the Endolysosomal System in Parkinson’s Disease: Guilty by Association. Maxime Teixeira, et al. Biomolecules. 2021 Sep;11(9):1333. PMC8472725, F1

The complex relationship between alpha-synuclein and the endolysosomal system in Parkinson’s disease. (A) In the soma, essential functional proteins are produced in the endoplasmic reticulum (ER, purple) and are post-translationally modified in the Golgi apparatus (Golgi, blue). The overexpression of monomeric α-syn inhibits this trafficking process. Proteins, like lysosomal hydrolases, are packed into vesicles (purple) and delivered to the trans-Golgi network (TGN, blue). From the TGN, depending on the post-translational modifications, the vesicles are directed towards early endosomes (orange) for further degradation in the lysosomes, or to the secretory pathway (anterograde transport from the TGN). Simultaneously, the extracellular vesicles are endocytosed following the canonical endosomal pathway initiated by the clathrin-mediated endocytosis (CME, red dashes)—which can be upregulated by monomeric α-syn and downregulated by the aggregated forms—followed by vesicle uncoating (inhibited by α-syn overexpression) and fusion with early endosomes (orange). These early endosomes, which are mildly acidic, act as a sorting station, targeting cargo towards multiple destinations. With the help of the endosomal sorting complex required for transport (ESCRT), early endosomes mature into late endosomes where luminal pH decreases, while sequestrating ubiquitinylated proteins into intraluminal vesicles forming multivesicular bodies (MVBs) before fusing with lysosomes to initiate the proteolytic degradation of the cargo. Glucocerebrosidase (GBA/GCase) and Cathepsin D are crucial for normal lysosomal function, that is negatively impacted by the presence of aggregated pathological forms of α-syn. The endosomal maturation pathway is inhibited at several steps by these two forms of α-syn. Early endosomes that are not sorted towards cargo degradation pathway follow the recycling pathway, and back to the plasma membrane (blue) where these two forms of α-syn also play an inhibitory role. Early endosomes may also undergo retrograde transport to the TGN through the retromer complex where Vacuolar Protein Sorting 35 (VPS35) takes part, which is negatively mediated by the presence of the aggregated forms of α-syn. Cargo in the phagocytic pathway, mainly composed of misfolded proteins and dysfunctional organelles, is degraded through the endolysosomal pathway when double-membraned phagosomes fuse with late endosomes or lysosomes. The complete process is called autophagy, and is dissected into three pathways: Macroautophagy, microautophagy (1), and chaperone-mediated autophagy (2). Overexpression of α-syn is known to inhibit phagophore maturation. (B) At the synapse, neurotransmitters are released following the synaptic vesicle (SV) cycle, a key part of neuronal physiology. The synaptic exocytosis is divided into three sequential steps: docking (3), priming (4), and vesicle fusion (5). After docking, the vesicles are primed through a series of ATP-dependent reactions, and are then released after an action potential that triggers the calcium influx allowing for fusion pore opening. α-Syn plays a major role in these 3 steps depending on its conformation: monomeric and aggregated forms may upregulate or downregulate the docking of SVs, overexpressed monomeric forms downregulate the priming of SVs while monomeric forms upregulate the fusion. Empty SVs are further recycled through CME. Clathrin quickly forms a layer around invaginations and induces membrane fission with the help of dynamins and the monomeric forms of α-syn that play a role in membrane binding, inducing SV curvature formation. While on the contrary, aggregated forms of α-syn inhibit SVs fission. The endosomes derived from the plasma membrane also form SVs. Synaptic autophagy is also crucial in maintaining the health of the pre-synaptic terminal, which may be altered by the overexpressed monomeric forms of α-syn. In the axon, endosomes and autophagosomes are retrogradely transported from the synaptic terminals to the soma.

Automatic matches of the figure's words to Homo sapiens gene names (unchecked): EEA1, LAMP1, LAMP2
